Orlistat
Homo sapiens, Comparative Toxicogenomics Database, MeSH D000077403

Orlistat results in decreased expression of protein:
- ACOT8, CAT, CCNA2, CDK1, CDK2, CDK4, CPT1A, CPT2, FABP1, FASN, PPT1 (PMID 30667213)
- GCG, GIP (PMID 12915676)
- CPB2 (PMID 16959692)
- ERBB2 (PMID 15870086)
- INS (PMID 11274935)
- KDR (PMID 17012255)
- SKP2 (PMID 15138278)
- SREBF1 (PMID 32045588)

Orlistat results in decreased activity of protein:
- ABHD12, ABHD16A (PMID 18657971)
- LIPF, PNLIP (PMID 11408251)
- ACHE (PMID 33844597)
- CEL (PMID 11592731)
- DAGLA (PMID 16466961)
- FASN (PMID 15026345)
- LPL (PMID 15994321)
- PLA2G7 (PMID 16911813)
- PNLIPRP2 (PMID 17401110)

Orlistat results in increased expression of mRNA:
- DDIT4, GPX8, KDELR3, KRT81, SEC24D (PMID 18796435)
- ATF4, DDIT3, HSPA5 (PMID 17283163)
- CYP3A4 (PMID 20599501)
- PPARG (PMID 32347045)

Orlistat results in increased expression of protein:
- CCND1, CCNE1, CDKN1A (PMID 30667213)
- CDKN1B (PMID 15138278)
- CYP3A4 (PMID 20599501)
- ETV4 (PMID 15870086)
- INS (PMID 12915676)
- NPY (PMID 15962606)
- PTEN (PMID 32045588)

Orlistat results in decreased secretion of protein:
- CCK, GCG, PYY (PMID 18647814)
- PNLIP (PMID 11408251)

Orlistat results in decreased expression of mRNA:
- ACACA, FAS (PMID 32347045)
- ERBB2 (PMID 15870086)

Orlistat results in increased activity of protein:
- CASP3 (PMID 21723078)
- NR1I2 (PMID 20599501)
- PON1 (PMID 11820148)

Orlistat results in increased cleavage of protein:
- CASP3 (PMID 17283163)
- PARP1 (PMID 15870086)

Orlistat results in increased phosphorylation of protein:
- EIF2A (PMID 17283163)
- EIF4E (PMID 18796435)

Orlistat analog results in increased phosphorylation of protein:
- EIF2A (PMID 20577697)

Orlistat affects the localization of protein:
- ERBB2 (PMID 15870086)

Orlistat analog binds to protein:
- FASN (PMID 20577697)

Orlistat analog results in decreased activity of protein:
- FASN (PMID 18710210)

Orlistat results in decreased expression of protein modified form:
- HBA1 (PMID 19207292)

Orlistat affects the expression of protein:
- INS (PMID 10095983)

Orlistat affects the folding of protein:
- PNLIP (PMID 19346257)

Orlistat results in decreased phosphorylation of protein:
- RB1 (PMID 15138278)

Orlistat results in increased susceptibility to protein:
- TNFSF10 (PMID 18796435)

Interactions in context:
- Orlistat inhibits the reaction [[Rosiglitazone co-treated with TF protein co-treated with INS protein co-treated with Dexamethasone co-treated with 1-Methyl-3-isobutylxanthine co-treated with Hydrocortisone co-treated with Triiodothyronine] results in increased expression of ACACA mRNA] (PMID 33476690)
- Orlistat inhibits the reaction [[Rosiglitazone co-treated with TF protein co-treated with INS protein co-treated with Dexamethasone co-treated with 1-Methyl-3-isobutylxanthine co-treated with Hydrocortisone co-treated with Triiodothyronine] results in increased expression of ADIPOQ protein] (PMID 33476690)
- Orlistat inhibits the reaction [[AKT1 gene mutant form co-treated with MET gene mutant form] results in decreased expression of PTEN protein] (PMID 32045588)
- Orlistat inhibits the reaction [[AKT1 gene mutant form co-treated with MET gene mutant form] results in increased abundance of Malondialdehyde] (PMID 32045588)
- Orlistat inhibits the reaction [[AKT1 gene mutant form co-treated with MET gene mutant form] results in increased abundance of Triglycerides] (PMID 32045588)
- Orlistat inhibits the reaction [[AKT1 gene mutant form co-treated with MET gene mutant form] results in increased expression of CCND1 protein] (PMID 32045588)
- Orlistat inhibits the reaction [[AKT1 gene mutant form co-treated with MET gene mutant form] results in increased expression of CD34 protein] (PMID 32045588)
- Orlistat inhibits the reaction [[AKT1 gene mutant form co-treated with MET gene mutant form] results in increased expression of FASN protein] (PMID 32045588)
- Orlistat inhibits the reaction [[AKT1 gene mutant form co-treated with MET gene mutant form] results in increased expression of IL6 protein] (PMID 32045588)
- Orlistat inhibits the reaction [[AKT1 gene mutant form co-treated with MET gene mutant form] results in increased expression of PCNA protein] (PMID 32045588)
- Orlistat inhibits the reaction [[AKT1 gene mutant form co-treated with MET gene mutant form] results in increased expression of PTGS2 protein] (PMID 32045588)
- Orlistat inhibits the reaction [[AKT1 gene mutant form co-treated with MET gene mutant form] results in increased expression of SREBF1 protein] (PMID 32045588)
- Orlistat inhibits the reaction [[AKT1 gene mutant form co-treated with MET gene mutant form] results in increased expression of TNF protein] (PMID 32045588)
- Orlistat inhibits the reaction [[AKT1 gene mutant form co-treated with MET gene mutant form] results in increased phosphorylation of MAPK1 protein] (PMID 32045588)
- Orlistat inhibits the reaction [[AKT1 gene mutant form co-treated with MET gene mutant form] results in increased phosphorylation of MAPK3 protein] (PMID 32045588)
- Orlistat inhibits the reaction [[AKT1 gene mutant form co-treated with MET gene mutant form] results in increased phosphorylation of RPS6 protein] (PMID 32045588)
- [1,1,1,2,2-pentafluoro-7-phenylheptan-3-one co-treated with Orlistat] inhibits the reaction [APP protein modified form results in increased secretion of Arachidonic Acid] (PMID 28721267)
- Orlistat analog results in increased cleavage of and results in increased activity of CASP8 protein (PMID 20577697)
- Orlistat results in increased cleavage of and results in increased activity of CASP8 protein (PMID 18796435)
- Orlistat inhibits the reaction [Fats results in increased secretion of CCK protein] (PMID 18303078)
- Orlistat inhibits the reaction [Olive Oil results in increased secretion of CCK protein] (PMID 18303078)
- [[Orlistat results in decreased abundance of Fatty Acids, Nonesterified] which results in decreased secretion of CCK protein] which results in decreased secretion of PNLIP protein (PMID 11408251)
- Orlistat promotes the reaction [[Rosiglitazone co-treated with TF protein co-treated with INS protein co-treated with Dexamethasone co-treated with 1-Methyl-3-isobutylxanthine co-treated with Hydrocortisone co-treated with Triiodothyronine] results in increased expression of CEBPA protein] (PMID 33476690)
- Orlistat inhibits the reaction [[PNLIP protein co-treated with CLPS protein] results in increased hydrolysis of Olive Oil] (PMID 15158758)
- Orlistat inhibits the reaction [Lipopolysaccharides results in increased expression of CXCL8 mRNA] (PMID 21088047)
- Cycloheximide inhibits the reaction [Orlistat results in increased phosphorylation of EIF2A protein] (PMID 17283163)
- ERBB2 protein affects the susceptibility to Orlistat (PMID 15870086)
- Orlistat affects the reaction [ERN1 protein affects the splicing of XBP1 mRNA] (PMID 17283163)
- FASN protein affects the susceptibility to Orlistat (PMID 15870086)
- Orlistat binds to and results in decreased activity of FASN protein (PMID 17618296, 17847090, 20148945)
- Orlistat inhibits the reaction [FASN protein results in decreased susceptibility to Doxorubicin] (PMID 18281512)
- Orlistat inhibits the reaction [FASN protein results in decreased susceptibility to Mitoxantrone] (PMID 18281512)
- Orlistat inhibits the reaction [[Rosiglitazone co-treated with TF protein co-treated with INS protein co-treated with Dexamethasone co-treated with 1-Methyl-3-isobutylxanthine co-treated with Hydrocortisone co-treated with Triiodothyronine] results in increased expression of FASN mRNA] (PMID 33476690)
- [Orlistat results in decreased activity of FASN protein] which results in decreased abundance of Fatty Acids (PMID 18723500)
- [Orlistat results in decreased activity of FASN protein] which results in decreased abundance of Phosphatidylcholines (PMID 18723500)
- [Orlistat results in decreased activity of FASN protein] which results in decreased abundance of Phosphorylcholine (PMID 18723500)
- [Orlistat results in decreased activity of FASN protein] which results in decreased chemical synthesis of Fatty Acids (PMID 17012255)
- [Orlistat results in decreased activity of FASN protein] which results in decreased expression of SKP2 protein (PMID 15138278)
- Orlistat inhibits the reaction [Dietary Fats results in increased secretion of GCG protein] (PMID 19837920)
- Orlistat inhibits the reaction [Olive Oil results in increased secretion of GCG protein] (PMID 19837920)
- Orlistat inhibits the reaction [Olive Oil results in decreased expression of GHRL protein] (PMID 17138722)
- Orlistat inhibits the reaction [Triglycerides results in decreased secretion of GHRL protein] (PMID 15998659)
- Orlistat inhibits the reaction [Lipopolysaccharides results in increased expression of IL6 mRNA] (PMID 21088047)
- [Orlistat co-treated with Rosiglitazone co-treated with TF protein co-treated with INS protein co-treated with Dexamethasone co-treated with 1-Methyl-3-isobutylxanthine co-treated with Hydrocortisone co-treated with Triiodothyronine] results in decreased expression of NFE2L2 mRNA (PMID 33476690)
- [Orlistat co-treated with Rosiglitazone co-treated with TF protein co-treated with INS protein co-treated with Dexamethasone co-treated with 1-Methyl-3-isobutylxanthine co-treated with Hydrocortisone co-treated with Triiodothyronine] results in decreased expression of TGFB1 mRNA (PMID 33476690)
- Orlistat inhibits the reaction [[Rosiglitazone co-treated with TF protein co-treated with INS protein co-treated with Dexamethasone co-treated with 1-Methyl-3-isobutylxanthine co-treated with Hydrocortisone co-treated with Triiodothyronine] results in increased expression of PPARD mRNA] (PMID 33476690)
- Orlistat inhibits the reaction [[Rosiglitazone co-treated with TF protein co-treated with INS protein co-treated with Dexamethasone co-treated with 1-Methyl-3-isobutylxanthine co-treated with Hydrocortisone co-treated with Triiodothyronine] results in increased expression of UCP1 mRNA] (PMID 33476690)
- Orlistat inhibits the reaction [LPL protein results in decreased activity of TNF protein] (PMID 15994321)
- Orlistat inhibits the reaction [[LPL protein results in increased hydrolysis of Triglycerides] which results in increased uptake of Triglycerides] (PMID 15910848)
- Orlistat inhibits the reaction [very low density lipoprotein triglyceride results in increased activity of LPL protein] (PMID 12573449)
- Orlistat binds to and results in increased activity of NR1I3 protein alternative form (PMID 31312845)
- Orlistat inhibits the reaction [Fats results in increased secretion of NTS protein] (PMID 18303078)
- Orlistat inhibits the reaction [Olive Oil results in increased secretion of NTS protein] (PMID 18303078)
- [Orlistat co-treated with Thapsigargin] results in increased cleavage of PARP1 protein (PMID 17283163)
- [Orlistat co-treated with Ezetimibe] results in decreased activity of PLA2G7 protein (PMID 18513463)
- [Orlistat co-treated with Fenofibrate] results in decreased activity of PLA2G7 protein (PMID 16911813)
- Orlistat inhibits the reaction [Triglycerides results in increased secretion of PPY protein] (PMID 15998659)
- Orlistat inhibits the reaction [Olive Oil results in increased expression of PYY protein] (PMID 17138722)
- Orlistat inhibits the reaction [Triglycerides results in increased secretion of PYY protein] (PMID 15998659)
- Orlistat inhibits the reaction [SLC22A2 protein results in increased uptake of 4-(4-dimethylaminostyryl)-1-methylpyridinium] (PMID 21599003)

Effects on cell and tissue processes:
- Orlistat inhibits the reaction [[AKT1 gene mutant form co-treated with MET gene mutant form] results in increased activation of protein kinase B activity], in Liver (PMID 32045588)
- Orlistat inhibits the reaction [[AKT1 gene mutant form co-treated with MET gene mutant form] results in increased activation of protein kinase B activity], in Hepatocytes, Cell Line, Tumor (PMID 32045588)
- Orlistat results in decreased activation of protein kinase B activity, in Hepatocytes, Cell Line, Tumor (PMID 32045588)
- fludarabine promotes the reaction [[Orlistat results in decreased activity of LPL protein] which results in increased apoptotic process], in B-Lymphocytes, Tumor Cells, Cultured (PMID 18079738)
- [Orlistat results in decreased activity of LPL protein] which results in increased apoptotic process, in B-Lymphocytes, Tumor Cells, Cultured (PMID 18079738)
- [Orlistat results in increased activity of CASP3 protein] which results in increased apoptotic process, in HT29 Cells (PMID 21723078)
- Orlistat results in increased apoptotic process, in Breast, Cell Line, Tumor (PMID 15870086)
- [methyl arachidonylfluorophosphonate co-treated with Orlistat] results in decreased cannabinoid biosynthetic process, in Kidney Tubules, Proximal, Cell Line (PMID 29410032)
- Orlistat affects cell cycle, in Breast, Cell Line, Tumor (PMID 15870086)
- Orlistat results in decreased cell cycle, in HT29 Cells (PMID 21723078)
- Orlistat inhibits the reaction [A2M protein modified form results in increased cell population proliferation], in Prostate, Cell Line, Tumor (PMID 25720493)
- Orlistat inhibits the reaction [INS protein results in increased cell population proliferation], in Prostate, Cell Line, Tumor (PMID 25720493)
- Orlistat results in decreased cell population proliferation, in HT29 Cells (PMID 21723078)
- Orlistat results in decreased cell population proliferation, in Breast, Cell Line, Tumor (PMID 15870086)
- [1,1,1,2,2-pentafluoro-7-phenylheptan-3-one co-treated with Orlistat] inhibits the reaction [APP protein modified form results in decreased cellular metabolic process], in Neurons, Cell Line, Tumor (PMID 28721267)
- Orlistat inhibits the reaction [APP protein modified form results in decreased cellular metabolic process], in Neurons, Cell Line, Tumor (PMID 28721267)
- Orlistat inhibits the reaction [A2M protein modified form results in increased DNA biosynthetic process], in Prostate, Cell Line, Tumor (PMID 25720493)
- Orlistat inhibits the reaction [INS protein results in increased DNA biosynthetic process], in Prostate, Cell Line, Tumor (PMID 25720493)
- Orlistat results in decreased lipid biosynthetic process, in HT29 Cells (PMID 21723078)
- Orlistat results in decreased lipid catabolic process, in Intestines, Body Fluids (PMID 17062898)
- Orlistat inhibits the reaction [4-(4-fluorophenyl)sulfonyl-5-methylthio-2-phenyloxazole inhibits the reaction [[Palmitic Acid co-treated with Oleic Acid] results in increased lipid droplet formation]], in HeLa Cells (PMID 29650965)
- Orlistat promotes the reaction [Paclitaxel results in increased negative regulation of cell population proliferation], in Hepatocytes, Cell Line, Tumor (PMID 30667213)
- Orlistat results in increased negative regulation of cell population proliferation, in Hepatocytes, Cell Line, Tumor (PMID 30667213, 32045588)
- Paclitaxel promotes the reaction [Orlistat results in increased negative regulation of cell population proliferation], in Hepatocytes, Cell Line, Tumor (PMID 30667213)
- Palmitic Acid inhibits the reaction [Orlistat results in increased negative regulation of cell population proliferation], in Hepatocytes, Cell Line, Tumor (PMID 30667213)
- Orlistat inhibits the reaction [[AKT1 gene mutant form co-treated with MET gene mutant form] results in increased negative regulation of superoxide dismutase activity], in Liver (PMID 32045588)
- Orlistat inhibits the reaction [[AKT1 gene mutant form co-treated with MET gene mutant form] results in increased negative regulation of superoxide dismutase activity], in Serum (PMID 32045588)
- Orlistat inhibits the reaction [CNR1 protein results in increased neuron projection extension], in Neurons, Cell Line, Tumor (PMID 33049367)
- Orlistat promotes the reaction [Paclitaxel results in increased positive regulation of apoptotic process], in Hepatocytes, Cell Line, Tumor (PMID 30667213)
- Orlistat results in increased positive regulation of apoptotic process, in Hepatocytes, Cell Line, Tumor (PMID 30667213)
- Paclitaxel promotes the reaction [Orlistat results in increased positive regulation of apoptotic process], in Hepatocytes, Cell Line, Tumor (PMID 30667213)
- [methyl arachidonylfluorophosphonate co-treated with Orlistat] results in increased positive regulation of ATP biosynthetic process, in Kidney Tubules, Proximal, Cell Line (PMID 29410032)
- Orlistat results in increased positive regulation of lipid catabolic process, in Adipocytes, Stem Cells, Cell Line, Transformed (PMID 25345581)
- Orlistat inhibits the reaction [Fatty Acids, Nonesterified results in increased positive regulation of lipid storage], in Hepatocytes, Cell Line, Tumor (PMID 30667213)
- [methyl arachidonylfluorophosphonate co-treated with Orlistat] results in increased positive regulation of mitochondrial membrane potential, in Kidney Tubules, Proximal, Cell Line (PMID 29410032)
- Orlistat results in decreased regulation of blood pressure, in Cardiovascular System (PMID 19588440)
- Orlistat results in decreased regulation of blood pressure, in Blood Vessels (PMID 10095983, 12409965, 21333255)
- Orlistat results in increased regulation of cell cycle, in Hepatocytes, Cell Line, Tumor (PMID 30667213)
- Orlistat results in increased regulation of cellular response to drug, in Hepatocytes, Cell Line, Tumor (PMID 30667213)
- Orlistat inhibits the reaction [A2M protein modified form results in increased translation], in Prostate, Cell Line, Tumor (PMID 25720493)
- Orlistat inhibits the reaction [INS protein results in increased translation], in Prostate, Cell Line, Tumor (PMID 25720493)
